Pathway: gluconeogenesis
Organism: Synechococcus sp. (strain JA-3-3Ab) (Cyanobacteria bacterium Yellowstone A-Prime)

Class: Carbohydrate biosynthesis

Member: Glucose-6-phosphate isomerase, gene pgi (CYA_0387), UniProt Q2JX86, EC 5.3.1.9
  alpha-D-glucose 6-phosphate = beta-D-fructose 6-phosphate [RHEA:11816]
  Location: Cytoplasm
  Function: Catalyzes the reversible isomerization of glucose-6-phosphate to fructose-6-phosphate.
  Evidence for the pathway: by sequence model
Member: Triosephosphate isomerase, gene tpiA (CYA_0398), UniProt Q2JX75, EC 5.3.1.1
  D-glyceraldehyde 3-phosphate = dihydroxyacetone phosphate [RHEA:18585]
  Location: Cytoplasm
  Function: Involved in the gluconeogenesis. Catalyzes stereospecifically the conversion of dihydroxyacetone phosphate (DHAP) to D-glyceraldehyde-3-phosphate (G3P).
  Evidence for the pathway: by sequence model
